Caption: Alteration of malic acid biosynthesis in the tricarboxylic acid (TCA) cycle pathway in DY80 with V.S. without heat stress. The positive values in the rectangles represent the significantly upregulated metabolites and genes identified by metabolome and transcriptome analyses, respectively
Paper: Combined Analysis of Transcriptome and Metabolome Reveals the Heat Stress Resistance of Dongxiang Wild Rice at Seedling Stage. Peng Zhang, et al. Plants (Basel). 2025 Apr;14(8). PMC12030080, F8
Pathway figure: Alteration of malic acid biosynthesis in the tricarboxylic acid (TCA) cycle pathway in DY80 with V
